Pla2g4c (MGI:MGI:1196403)
Organism: Mus musculus
Type: Gene Ontology causal activity model

Other statements:
- Pla2g4c (located in cell cortex (part of oocyte)) [PMID 15950603]
- Pla2g4c (located in nuclear envelope) [PMID 15950603]
- Pla2g4c (located in nucleoplasm (part of oocyte)) [PMID 15950603]